MetaCyc pathway: cyclobis-(1→6)-α-nigerosyl degradation

3 reactions in ModelSEED biochemistry, ordered through shared intermediates.

1. rxn46610 | unnamed reaction | alpha-D-glucopyranosyl-(1->6)-alpha-D-glucopyranosyl-(1->3)-alpha-D-glucopyranosyl-(1->6)-D-glucopyranose => H2O + cyclobis-(1->3)-alpha-isomaltosyl
2. rxn47776 | unnamed reaction | H2O + alpha-D-glucopyranosyl-(1->6)-alpha-D-glucopyranosyl-(1->3)-alpha-D-glucopyranosyl-(1->6)-D-glucopyranose <=> 2 Brachiose
3. rxn46950 | unnamed reaction | H2O + Brachiose <=> D-Glucose + beta-D-Glucose | EC 3.2.1.205; dG'0 -1.8 +/- 0.5 kcal/mol (openTECR)

Classes: Polysaccharide Degradation; Polymeric Compound Degradation; Carbohydrate Degradation; Degradation/Utilization/Assimilation